Relations of Homo sapiens AKT1S1 in Comparative Toxicogenomics Database, through Pathway Commons
Pathway Commons computed the links between genes from records about chemicals. Many just mean that two genes share a chemical or a treatment in the cited papers.

AKT1S1 has its expression controlled by PSME4 [PMID 32368861].
AKT1S1 has its state changed by EGF; OGA.
AKT1S1 is affected by 17beta-estradiol [PMID 27026707]; AZD4547 [PMID 26853465]; CGP 52608 [PMID 28238834]; FR900359 [PMID 37730182]; N(alpha)-methyl-L-tryptophan [PMID 31054353]; Resveratrol [PMID 23557933, 24304514, 25311616]; acrylamide [PMID 32763439]; aristolochic acid A [PMID 33212167]; atrazine [PMID 22378314]; benzo[a]pyrene [PMID 27901495, 30157460]; bis(2-ethylhexyl) phthalate [PMID 31163220]; bisphenol A [PMID 31601247, 33376534, 36232920]; cabazitaxel [PMID 32525019]; cadmium atom [PMID 35301059]; caffeine [PMID 35688186]; cannabidiol [PMID 30096889]; capivasertib [PMID 26853465]; copper(II) oxide [PMID 25470785]; copper(II) sulfate [PMID 19549813]; coumarin [PMID 35688186]; cyclosporin A [PMID 25562108]; enzyme inhibitor [PMID 23301498]; fulvestrant [PMID 31601247]; hexadecanoic acid [PMID 28073184]; icariside II [PMID 25119583].
AKT1S1 is affected by ivermectin [PMID 32959892]; leflunomide [PMID 28988120]; organotin compound [PMID 32525019]; ozone [PMID 35430440]; quercetin [PMID 25380086]; rigosertib [PMID 25316768]; silicon dioxide [PMID 34973136]; sunitinib [PMID 31533062]; theophylline [PMID 18951874]; titanium dioxide [PMID 34973136]; urethane [PMID 28818685]; valproic acid [PMID 29154799]; zoledronic acid [PMID 20977926].
AKT1S1 is in a complex with RORA.